linalool biosynthesis I (MetaCyc pathway)

3 reactions in ModelSEED biochemistry, ordered through shared intermediates.

1. Isopentenyldiphosphate + DMAPP => PPi + Geranyldiphosphate
  GPPSYN-RXN, rxn01213; EC 2.5.1.1
2. H2O + Geranyldiphosphate => PPi + Linalool
  geranyl-diphosphate diphosphate-lyase [(3R)-linalool-forming], rxn07448; EC 4.2.3.26
3. H2O + Geranyldiphosphate => PPi + (-)-Linalool
  geranyl-diphosphate diphosphate-lyase [(3R)-linalool-forming], rxn39845; EC 4.2.3.26

Classes: Linalool Biosynthesis; Monoterpenoid Biosynthesis; Terpenoid Biosynthesis; Secondary Metabolite Biosynthesis

Contained in: superpathway of linalool biosynthesis

Contains: geranyl diphosphate biosynthesis